Curated chemical-gene interactions, Comparative Toxicogenomics Database
Organism: Bos taurus

The compound results in decreased uptake of protein:
- ALB (PMID 10581208)

Effects on cell and tissue processes:
- the compound results in decreased positive regulation of cell population proliferation, in Pulmonary Artery, Endothelial Cells, Cells, Cultured (PMID 11178103)
- the compound inhibits the reaction [Resveratrol results in increased regulation of cell shape], in Pulmonary Artery, Endothelial Cells, Cells, Cultured (PMID 11178103)

Compound: Nocodazole (MeSH D015739)
